DDIT3
Organism: Homo sapiens
Identifier: P35638
Protein name: DNA damage-inducible transcript 3 protein

Regulation collected from pathway and interaction resources:
1. MAPK14 (Mitogen-activated protein kinase 14) activates DDIT3 [ACSN, Cui2007, HPRD, KEGG, NetworKIN, PhosphoPoint, PhosphoSite, SIGNOR, SPIKE, SignaLink3, Wang, iPTMnet, phosphoELM; PMID 11274345, 15140942, 15187187, 16393692, 19436832, 20506250, 21614932, 8650547, 17570479, 11163539, 11426938, 16189514, 23331499]
2. MAPK11 (Mitogen-activated protein kinase 11) activates DDIT3 [ACSN, Cui2007, Wang; PMID 11274345, 15140942, 15187187, 16393692, 19436832, 20506250, 21614932]
3. MAPK12 (Mitogen-activated protein kinase 12) activates DDIT3 [ACSN, Wang; PMID 11274345, 15140942, 15187187, 16393692, 19436832, 20506250, 21614932]
4. MAPK13 (Mitogen-activated protein kinase 13) activates DDIT3 [ACSN, Wang; PMID 11274345, 15140942, 15187187, 16393692, 19436832, 20506250, 21614932]
5. ATF4 (Cyclic AMP-dependent transcription factor ATF-4) activates DDIT3 [DIP, HINT, HPRD, IntAct, KEGG, Lit-BM-17, SPIKE; PMID 18330356, 20038797, 20102225, 12805554, 23661758, 16189514]
6. ATF2 (Cyclic AMP-dependent transcription factor ATF-2) activates (majority of sources) or inhibits DDIT3 [IntAct, KEGG, Wang; PMID 20102225, 23661758]
7. CSNK2A1 (Casein kinase II subunit alpha) inhibits DDIT3 [HPRD, PhosphoNetworks, PhosphoPoint, PhosphoSite, SIGNOR, iPTMnet, phosphoELM; PMID 12876286, 27650555]
8. TRIB3 (Tribbles homolog 3) acts on DDIT3 [HINT, HPRD, InnateDB, PhosphoPoint; PMID 15775988, 17872950]
9. CSNK2A2 (Casein kinase II subunit alpha') acts on DDIT3 [HPRD, PhosphoPoint, PhosphoSite, phosphoELM; PMID 12876286]
10. MAPK1 (Mitogen-activated protein kinase 1) acts on DDIT3 [phosphoELM; PMID 8650547]
11. MAPKAPK2 (MAP kinase-activated protein kinase 2) acts on DDIT3 [phosphoELM; PMID 8650547]
12. NFYA+NFYB+NFYC complex activates DDIT3 [SPIKE; PMID 16721047]
13. PRKAA1 (5'-AMP-activated protein kinase catalytic subunit alpha-1) inhibits DDIT3 [PhosphoSite, REACH, SIGNOR, Sparser; PMID 27650555]
14. Signalling regulators without a cited paper, each activates DDIT3: FOSB, IL6 [Wang]
15. Signalling regulators without a cited paper, each inhibits DDIT3: HDAC3, MAX, MYC, ZBTB17 [Wang]
16. ATF4 (Cyclic AMP-dependent transcription factor ATF-4) induces transcription of DDIT3 [ARACNe-GTEx, DoRothEA-A, ExTRI, GEREDB, GOA, HOCOMOCO, JASPAR, KEGG, KEGG-MEDICUS, NTNU.Curated, SIGNOR, TRRUST, DoRothEA confidence A; PMID 10085237, 12082616, 12083523, 15775988, 16006626, 16246168, 17276738, 17455323, 17726049, 18940792, 20020050, 20732869, 21044953, 21966512, 22691366, 22802018, 24939851, 31226023]
17. FOSB+JUN complex induces transcription of DDIT3 [ExTRI, SIGNOR, TFactS, TRRUST; PMID 10697568, 10748108, 12069855, 19299913, 20188076, 20654631, 22622069]
18. FOSB+JUNB complex induces transcription of DDIT3 [ExTRI, SIGNOR, TFactS, TRRUST; PMID 10697568, 10748108, 12069855, 19299913, 20188076, 20654631, 22622069]
19. FOSB+JUND complex induces transcription of DDIT3 [ExTRI, SIGNOR, TFactS, TRRUST; PMID 10697568, 10748108, 12069855, 19299913, 20188076, 20654631, 22622069]
20. FOSL1+JUN complex induces transcription of DDIT3 [ExTRI, SIGNOR, TFactS, TRRUST; PMID 10697568, 10748108, 12069855, 19299913, 20188076, 20654631, 22622069]
21. FOSL1+JUNB complex induces transcription of DDIT3 [ExTRI, SIGNOR, TFactS, TRRUST; PMID 10697568, 10748108, 12069855, 19299913, 20188076, 20654631, 22622069]
22. FOSL1+JUND complex induces transcription of DDIT3 [ExTRI, SIGNOR, TFactS, TRRUST; PMID 10697568, 10748108, 12069855, 19299913, 20188076, 20654631, 22622069]
23. FOSL2+JUN complex induces transcription of DDIT3 [ExTRI, SIGNOR, TFactS, TRRUST; PMID 10697568, 10748108, 12069855, 19299913, 20188076, 20654631, 22622069]
24. FOSL2+JUNB complex induces transcription of DDIT3 [ExTRI, SIGNOR, TFactS, TRRUST; PMID 10697568, 10748108, 12069855, 19299913, 20188076, 20654631, 22622069]
25. FOSL2+JUND complex induces transcription of DDIT3 [ExTRI, SIGNOR, TFactS, TRRUST; PMID 10697568, 10748108, 12069855, 19299913, 20188076, 20654631, 22622069]
26. FOS+JUN complex induces transcription of DDIT3 [ExTRI, SIGNOR, TFactS, TRRUST; PMID 10697568, 10748108, 12069855, 19299913, 20188076, 20654631, 22622069]
27. FOS+JUNB complex induces transcription of DDIT3 [ExTRI, SIGNOR, TFactS, TRRUST; PMID 10697568, 10748108, 12069855, 19299913, 20188076, 20654631, 22622069]
28. FOS+JUND complex induces transcription of DDIT3 [ExTRI, SIGNOR, TFactS, TRRUST; PMID 10697568, 10748108, 12069855, 19299913, 20188076, 20654631, 22622069]
29. JUN complex induces transcription of DDIT3 [ExTRI, SIGNOR, TFactS, TRRUST; PMID 10697568, 10748108, 12069855, 19299913, 20188076, 20654631, 22622069]
30. JUNB complex induces transcription of DDIT3 [ExTRI, SIGNOR, TFactS, TRRUST; PMID 10697568, 10748108, 12069855, 19299913, 20188076, 20654631, 22622069]
31. JUNB+JUND complex induces transcription of DDIT3 [ExTRI, SIGNOR, TFactS, TRRUST; PMID 10697568, 10748108, 12069855, 19299913, 20188076, 20654631, 22622069]
32. JUND complex induces transcription of DDIT3 [ExTRI, SIGNOR, TFactS, TRRUST; PMID 10697568, 10748108, 12069855, 19299913, 20188076, 20654631, 22622069]
33. JUN+JUNB complex induces transcription of DDIT3 [ExTRI, SIGNOR, TFactS, TRRUST; PMID 10697568, 10748108, 12069855, 19299913, 20188076, 20654631, 22622069]
34. JUN+JUND complex induces transcription of DDIT3 [ExTRI, SIGNOR, TFactS, TRRUST; PMID 10697568, 10748108, 12069855, 19299913, 20188076, 20654631, 22622069]
35. ATF2 (Cyclic AMP-dependent transcription factor ATF-2) induces transcription of DDIT3 [ExTRI, FANTOM4, GEREDB, KEGG, DoRothEA confidence D; PMID 10982836, 14630918, 17267404, 18396163]
36. ATF3 (Cyclic AMP-dependent transcription factor ATF-3) induces transcription of DDIT3 [ARACNe-GTEx, ExTRI, GOA, NTNU.Curated, TRRUST, DoRothEA confidence A; PMID 10085237, 14729979, 22753726, 9343434]
37. CEBPB (CCAAT/enhancer-binding protein beta) induces transcription of DDIT3 [ENCODE-proximal, ExTRI, NTNU.Curated, TRRUST, DoRothEA confidence D; PMID 10085237, 16757577, 8051100, 8662954]
38. CEBPG (CCAAT/enhancer-binding protein gamma) induces transcription of DDIT3 [ExTRI, NTNU.Curated; PMID 12069855, 12082616, 15781252]
39. JUN (Transcription factor Jun) induces transcription of DDIT3 [ARACNe-GTEx, ENCODE-proximal, ExTRI, FANTOM4, SIGNOR, TFactS, TRRUST, DoRothEA confidence A; PMID 12069855, 19299913, 22622069]
40. ATF6 (Cyclic AMP-dependent transcription factor ATF-6 alpha) induces transcription of DDIT3 [DoRothEA-A, KEGG, KEGG-MEDICUS, SIGNOR, TRRUST, DoRothEA confidence A; PMID 17455323, 31226023]
41. CEBPD (CCAAT/enhancer-binding protein delta) activates (majority of sources) or inhibits DDIT3 [ExTRI, NTNU.Curated, TRRUST, DoRothEA confidence D; PMID 20971808, 22347430]
42. MYC (Myc proto-oncogene protein) represses transcription of DDIT3 [ExTRI, HTRI, HTRIdb, NTNU.Curated, DoRothEA confidence D; PMID 15021909, 18483244]
43. NFE2L2 (Nuclear factor erythroid 2-related factor 2) induces transcription of DDIT3 [ExTRI, GOA, NTNU.Curated; PMID 14978030, 22691366]
44. SP1 (Transcription factor Sp1) induces transcription of DDIT3 [ExTRI, FANTOM4, NTNU.Curated, TFactS, DoRothEA confidence D; PMID 17049495, 8702804]
45. XBP1 (X-box-binding protein 1) induces transcription of DDIT3 [ExTRI, KEGG, KEGG-MEDICUS, NTNU.Curated, TRRUST, DoRothEA confidence D; PMID 16757577, 17455323]
46. ATF5 (Cyclic AMP-dependent transcription factor ATF-5) induces transcription of DDIT3 [ExTRI, GEREDB, NTNU.Curated; PMID 20654631]
47. BRCA1 (Breast cancer type 1 susceptibility protein) induces transcription of DDIT3 [TRRUST; PMID 21700680]
48. DDIT3 (DNA damage-inducible transcript 3 protein) represses transcription of DDIT3 [ExTRI, NTNU.Curated; PMID 8662954]
49. DDIT3 (DDIT3 upstream open reading frame protein) represses transcription of DDIT3 [ExTRI, NTNU.Curated; PMID 8662954]
50. E2F1 (Transcription factor E2F1) represses transcription of DDIT3 [ExTRI, NTNU.Curated, TRRUST, DoRothEA confidence D; PMID 20971808]
51. ESR1 (Estrogen receptor) induces transcription of DDIT3 [NTNU.Curated; PMID 11121490]
52. ETS1 (Protein C-ets-1) induces transcription of DDIT3 [ExTRI, NTNU.Curated, PAZAR, DoRothEA confidence D; PMID 10510472]
53. FLI1 (Friend leukemia integration 1 transcription factor) induces transcription of DDIT3 [ExTRI, GEREDB, NTNU.Curated; PMID 10510472]
54. FOS (Protein c-Fos) induces transcription of DDIT3 [FANTOM4, JASPAR, PAZAR, TRRUST, DoRothEA confidence A; PMID 20188076]
55. FOXO3 (Forkhead box protein O3) induces transcription of DDIT3 [HTRI, HTRIdb, DoRothEA confidence D; PMID 18226221]
56. FUS (RNA-binding protein FUS) induces transcription of DDIT3 [TRRUST; PMID 11162437]
57. JDP2 (Jun dimerization protein 2) represses transcription of DDIT3 [ExTRI, TRRUST, DoRothEA confidence D; PMID 18396163]
58. MAX (Protein max) induces transcription of DDIT3 [HTRI, HTRIdb, DoRothEA confidence D; PMID 15021909]
59. NFKB1 (Nuclear factor NF-kappa-B p105 subunit) represses transcription of DDIT3 [ExTRI, NTNU.Curated; PMID 11360202]
60. NFYA (Nuclear transcription factor Y subunit alpha) induces transcription of DDIT3 [FANTOM4, TRRUST, DoRothEA confidence A; PMID 20023394]
61. PPARA (Peroxisome proliferator-activated receptor alpha) induces transcription of DDIT3 [ExTRI, NTNU.Curated; PMID 11948400]
62. RB1 (Retinoblastoma-associated protein) induces transcription of DDIT3 [TRRUST; PMID 20971808]
63. RELA (Transcription factor p65) represses transcription of DDIT3 [ExTRI, NTNU.Curated; PMID 11360202]
64. STAT3 (Signal transducer and activator of transcription 3) represses transcription of DDIT3 [TRRUST, DoRothEA confidence D; PMID 23288901]
65. TP53 (Cellular tumor antigen p53) induces transcription of DDIT3 [ExTRI, GEREDB, NTNU.Curated; PMID 8892753]
66. YY1 (Transcriptional repressor protein YY1) represses transcription of DDIT3 [ExTRI, NTNU.Curated; PMID 18694725]
67. ZNF804A (Zinc finger protein 804A) induces transcription of DDIT3 [SIGNOR; PMID 23434502]
68. hsa-miR-211 targets the mRNA of DDIT3 [miRTarBase; PMID 24039954]
69. hsa-miR-9 targets the mRNA of DDIT3 [ncRDeathDB; PMID 20806079]
70. hsa-miR-9-3p targets the mRNA of DDIT3 [ncRDeathDB; PMID 20806079]
71. Small molecules without a cited paper, each acts on DDIT3: 148124, 2733335, 36314, 36462, 387447, 457193, 5284616 [CancerDrugsDB]
72. Phosphorylation at Ser14 by CSNK2A1 [HPRD, KEA, PhosphoNetworks, PhosphoSite, SIGNOR, phosphoELM; PMID 12876286]; CSNK2A2 [KEA; PMID 12876286]
73. Phosphorylation at Ser15 by CSNK2A1 [HPRD, KEA, PhosphoSite, SIGNOR, phosphoELM; PMID 12876286]; CSNK2A2 [KEA; PMID 12876286]
74. Phosphorylation at Ser30 by CSNK2A1 [HPRD, KEA, PhosphoNetworks, PhosphoSite, SIGNOR; PMID 12876286]; PRKAA1 [PhosphoSite, REACH, SIGNOR, Sparser; PMID 27650555]; CSNK2A2 [KEA; PMID 12876286]
75. Phosphorylation at Ser31 by CSNK2A1 [HPRD, KEA, PhosphoNetworks, PhosphoSite, SIGNOR, phosphoELM; PMID 12876286]; CSNK2A2 [KEA; PMID 12876286]
76. Phosphorylation at Ser37 by CSNK2A1 [HPRD, PhosphoSite, phosphoELM]; CSNK2A2 [HPRD, PhosphoSite, phosphoELM]
77. Phosphorylation at Ser38 by CSNK2A1 [HPRD, PhosphoSite, phosphoELM]; CSNK2A2 [HPRD, PhosphoSite, phosphoELM]
78. Phosphorylation at Ser53 by CSNK2A1 [HPRD, PhosphoSite, phosphoELM]; CSNK2A2 [HPRD, PhosphoSite, phosphoELM]
79. Phosphorylation at Ser54 by CSNK2A1 [HPRD, PhosphoSite, phosphoELM]; CSNK2A2 [HPRD, PhosphoSite, phosphoELM]
80. Phosphorylation at Ser79 by MAPK14 [HPRD, KEA, PhosphoSite, SIGNOR; PMID 8650547]
81. Phosphorylation at Ser82 by MAPK14 [HPRD, KEA, PhosphoSite, SIGNOR; PMID 17570479, 8650547]
82. Phosphorylation at Ser102 by MAPK14 [HPRD, PhosphoSite, phosphoELM]
83. Phosphorylation at Ser105 by MAPK14 [HPRD, PhosphoSite, phosphoELM]
84. Binding partners, no direction known: ATF3 [HINT, HPRD, IntAct, Lit-BM-17, SPIKE; PMID 20102225, 29997244, 31467278, 33961781, 37398436, 8622660, 20211142, 23661758, 27107012, 32814053, 16189514]; BATF [DIP, HINT, HPRD, IntAct, Lit-BM-17, SPIKE; PMID 18330356, 20102225, 16189514, 23661758, 27107012]; BATF3 [HINT, HuRI, IntAct; PMID 20102225, 20211142, 23661758, 32296183]; CEBPA [HINT, IntAct; PMID 20102225, 27555288, 33961781, 23661758]; CEBPB [BioGRID, HINT, HPRD, InnateDB, MPPI; PMID 1547942, 12706815, 15775988, 20102225, 33961781, 8662954]; CEBPE [HINT, HPRD, InnateDB, Lit-BM-17; PMID 15588942]; CEBPG [HINT, HPRD, InnateDB, IntAct, SPIKE; PMID 12618752, 20102225, 33961781, 16189514, 20211142, 23661758]; CREB3 [IntAct, SPIKE; PMID 20102225, 23661758, 16189514]; DBP [IntAct, Lit-BM-17; PMID 21988832, 23661758]; EP300 [BioGRID, HINT, Lit-BM-17; PMID 24270407, 15286281, 17872950, 21988832]; FOS [HINT, HPRD, IntAct, Lit-BM-17, SPIKE; PMID 10523647, 20102225, 29997244, 31467278, 37398436, 23661758, 32814053, 16189514]; FOSL2 [HINT, HuRI, IntAct, SPIKE; PMID 20102225, 27107012, 32296183, 16189514]; HLF [IntAct, SPIKE; PMID 20102225, 23661758, 16189514]; HSD17B14 [HPRD, HuRI, IntAct, SPIKE; PMID 16189514, 27107012, 32296183]; JUN [HPRD, Lit-BM-17; PMID 10523647, 23661758]; MCMBP [HPRD, HuRI, SPIKE; PMID 16189514, 17145710]; NFIL3 [IntAct, SPIKE; PMID 20102225, 23661758, 16189514]; RPS3A [HPRD, SPIKE; PMID 10713066, 16189514]; SPOP [HPRD, SPIKE; PMID 16189514]; TEDC1 [DIP, HINT, IntAct, Lit-BM-17; PMID 18330356, 20562859, 33961781]

Intercellular roles and location: intracellular
SIGNOR pathways: COVID-19 Causal Network; P38 Signaling; SARS-CoV ER STRESS
NetPath pathways: Advanced glycation end-products (AGE/RAGE)
SignaLink pathways: Receptor tyrosine kinase